1-Alcohol (cpd00195) in ModelSEED biochemistry

formula CH3OR, charge 0, mass 32.0; SMILES *CO

Synonyms: 1-methylene long chain fatty alcohol; Primary alcohol; RCH2OH; a fatty alcohol; a long-chain primary fatty alcohol; a medium-chain fatty alcohol; a medium-chain primary alcohol; a medium-chain primary fatty alcohol

KEGG C00226; MetaCyc Fatty-Alcohols, Medium-Chain-Alcohols, Medium-Chain-Primary-Alcohols; ChEBI 142605, 15734, 33857

Formed in:
- O2 + Reduced rubredoxin + RH <=> H2O + 1-Alcohol + Oxidized rubredoxin (rxn06148, EC 1.14.15.3)
- H2O + 1-Haloalkane <=> H+ + 1-Alcohol + Halide (rxn06155, EC 3.8.1.5)
- H2O + 1-Haloalkane <=> 1-Alcohol + HX (rxn14204)
- 2 NADPH + 2 H+ + Long-chain acyl-CoA <=> 2 NADP + CoA + 1-Alcohol (rxn16312, EC 1.2.1.-)
- H2O + 1-Haloalkane <=> H+ + 1-Alcohol + Sulfur-Acceptors (rxn49254)
- 2 NADPH + 2 H+ + C26-CoA <=> 2 NADP + CoA + 1-Alcohol (rxn50492)
- H2O + Primary-Alkyl-Sulfate-Esters <=> Sulfate + H+ + 1-Alcohol (rxn56423)
Consumed in:
- NAD + 1-Alcohol <=> NADH + H+ + RCHO (rxn05871, EC 1.1.1.1, 1.1.1.71)
- NADP + 1-Alcohol <=> NADPH + H+ + RCHO (rxn05873, EC 1.1.1.2, 1.1.1.71)
- O2 + 1-Alcohol <=> H2O2 + RCHO (rxn05883, EC 1.1.3.13)
- 1-Alcohol + A <=> AH2 + RCHO (rxn05884, EC 1.1.99.20)
- 1-Alcohol + 2 Oxidized azurin <=> 2 H+ + RCHO + 2 Reduced azurin (rxn16324, EC 1.1.9.1)
- 1-Alcohol + 2 Cytochrome cL <=> 2 H+ + RCHO + 2 Reduced cytochrome cL (rxn40449)
- NAD + 1-Alcohol <=> NADH + H+ + an_aldehyde (rxn48643)
- 1-Alcohol + Sulfur-Acceptors <=> 2 H+ + Donor-H2 + an_aldehyde (rxn48924)
- NADP + 1-Alcohol <=> NADPH + H+ + an_aldehyde (rxn49022)
- H2O + 2 NAD + 1-Alcohol <=> 2 NADH + Carboxylic acid + 2 H+ (rxn49176)
- O2 + 1-Alcohol <=> H2O2 + an_aldehyde (rxn49308)
- 1-Alcohol + N,N-Dimethyl-4-nitrosoaniline <=> 4-(Hydroxylamino)-N,N-dimethylaniline + an_aldehyde (rxn52548)
- 1-Alcohol + 2 Fe(III)-[cytochrome cL] <=> 2 H+ + an_aldehyde + 2 Fe(II)-[cytochrome cL] (rxn53059)
- 1-Alcohol + 2 Fe(III)-[cytochrome c] <=> 2 H+ + an_aldehyde + 2 Fe(II)-[cytochrome c] (rxn53062)
- 1-Alcohol + 2 Oxidized azurin <=> 2 H+ + 2 Reduced azurin + an_aldehyde (rxn53086)